# Arctiin
KEGG compound C16915
Also called: Arctigenin-4-glucoside

Properties
  Formula: C27H34O11
  Exact mass: 534.2101
  Mol weight: 534.55

Classification
  Phytochemical compounds > Phenylpropanoids > Lignans > Lignan glycosides
  Dietary phytochemicals [br08012.html] > Other phytochemicals

Cross-references
  CAS: 20362-31-6
  PubChem: 96023408
  KNApSAcK: C00000646
  NIKKAJI: J82.956K
